Organism: Arabidopsis thaliana
Source: AGRIS AtRegNet

Targets (1):
- CCR1 (AT1G15950), cinnamoyl coa reductase 1: direct, Taylor-Teeples et al. 2014, PMID 25533953

Regulon: AT2G29660 regulon
Regulator gene: zinc finger (C2H2 type) family protein
